USHER SYNDROME, TYPE I, FRENCH VARIETY, FORMERLY
Organism: Homo sapiens
Source: DisGeNet, disease

Members (3):
1. CDH23, MYO7A, USH1G